Biosynthesis of Germacradienol in Aspergillus ustus 3.3904

Organism: Aspergillus ustus 3.3904 (NCBI taxon 40382)
Biosynthetic class: terpene, Sesquiterpene (precursor FPP; synthases gdlS)
Locus: OP095378, positions 1-2757. Evidence linking the locus to the compound: Heterologous expression [doi:10.1039/D2RA05033A]
Annotation: completeness complete, quality high, entry retired (validation failed).

Compounds
- Germacradienol: also called germacradien-11-ol, 2-[(1R,2E,4S,7E)-4,8-dimethylcyclodeca-2,7-dien-1-yl]propan-2-ol; C15H26O, 222.1984 Da; class Sesquiterpenoid; SMILES C[C@H]\1CC/C=C(/CC[C@H](/C=C1)C(C)(C)O)\C; bioactivity: antibacterial at 25.0 µg/mL, antifungal at 12.5 µg/mL, cytotoxic at 21.0 micromolar; structure evidence: NMR [doi:10.1021/np50125a027]; Mass spectrometry [doi:10.1021/np50125a027]; database ids chebi:46734, npatlas:NPA031328

Annotated genes
- gdlS (OP095378): germacradien-11-ol synthase

References: doi:10.1039/D2RA05033A, doi:10.1021/np50125a027, doi:10.1016/j.bioorg.2022.105819